Organism: Listeria monocytogenes serotype 4b (strain CLIP80459)

Sub-pathway: carbamoyl phosphate from L-arginine
Step 1 of 2: Arginine deiminase, gene arcA (Lm4b_00052), UniProt C1KV84, EC 3.5.3.6
  L-arginine + H2O = L-citrulline + NH4(+) [RHEA:19597]
  Location: Cytoplasm
  Evidence for the pathway: by sequence model

Pathway: L-arginine degradation via ADI pathway (amino-acid degradation) in Listeria monocytogenes serotype 4b (strain CLIP80459).
